(2E)-arachidoenoyl-CoA (cpd24270) in ModelSEED biochemistry

formula C41H68N7O17P3S, charge -4, mass 1059.0; SMILES CCCCCCCCCCCCCCCCC/C=C/C(=O)SCCNC(=O)CCNC(=O)[C@H](O)C(C)(C)COP(=O)([O-])OP(=O)([O-])OC[C@H]1O[C@@H](n2cnc3c(N)ncnc32)[C@H](O)[C@@H]1OP(=O)([O-])[O-]; InChIKey ROOFWBIMBMJYGA-DSAUMYHJSA-J

Synonyms: (2E)-eicosenoyl-CoA; (E)-2-eicosenoyl-CoA(4-); (E)-2-eicosenoyl-coenzyme A(4-); (E)-2-icosenoyl-CoA(4-); (E)-2-icosenoyl-coenzyme A(4-); 3'-phosphonatoadenosine 5'-{3-[(3R)-3-hydroxy-2,2-dimethyl-4-({3-[(2-{[(2E)-icos-2-enoyl]sulfanyl}ethyl)amino]-3-oxopropyl}amino)-4-oxobutyl] diphosphate}; trans-2,3-dihydro-arachido-2-enoyl-CoA; trans-arachido-2-enoyl-CoA

MetaCyc CPD-14280; ChEBI 74691

Formed in:
- (3R)-3-hydroxy-arachidoyl-CoA <=> H2O + (2E)-arachidoenoyl-CoA (rxn23565, EC 4.2.1.-, 4.2.1.119)
- O2 + Icosanoyl-CoA => H2O2 + (2E)-arachidoenoyl-CoA (rxn35688, EC 1.3.3.6)
- H+ + Icosanoyl-CoA + oxidized [electron-transfer flavoprotein] <=> Reduced electron-transferring flavoprotein + (2E)-arachidoenoyl-CoA (rxn52427)
Consumed in:
- NADPH + H+ + (2E)-arachidoenoyl-CoA => NADP + Icosanoyl-CoA (rxn19046, EC 1.3.1.-)
- FADH2 + (2E)-arachidoenoyl-CoA => FAD + Icosanoyl-CoA (rxn51261)
- NADH + H+ + (2E)-arachidoenoyl-CoA => NAD + Icosanoyl-CoA (rxn52210)